# HPS3
Type: protein
Organism: Homo sapiens
Identifier: Q969F9
Protein name: BLOC-2 complex member HPS3

Curated causal relations that act on it:
1. TFEB (Transcription factor EB) increases the expression of HPS3 by transcriptional regulation (indirect).
  Evidence (PMID 32978159): Up-regulated proteins belonged to classes related to protein catabolism, including lysosomal and autophagic proteins (ATP6V1H, CAT, CTSB, CTSC, CTSL, CTSZ, LANCL2, GNS, and PLIN2), endosome/multivesicular body proteins (AP1G1, CHMP1B, CHMP2B, EEA1, RAB7A, and VPS35), Golgi proteins (COPB1 and GALNT5), and the proteasome (PSMA1-5, PSMB2-6, PSMC2-5, PSMD2, PMSD11, and PMSD14)